EC 3.2.1.169, protein O-GlcNAcase (SABIO-RK enzyme)
Other names: [protein]-3-O-(N-acetyl-D-glucosaminyl)-L-serine/threonine N-acetylglucosaminyl hydrolase; OGA; glycoside hydrolase O-GlcNAcase; O-GlcNAcase; BtGH84; O-GlcNAc hydrolase
Class: Hydrolases > Glycosidases > Hydrolysing O-glycosyl compounds

Reactions measured:
- H2O + 4-Methylumbelliferyl-beta-N-acetylglucosaminide <-> 4-Methylumbelliferone + N-Acetyl-beta-D-glucosamine